Pathway figure: Gut microbial regulation of lipids reflects the influence of gut microbiota on hyperlipidemia in various treatment methods
Paper: Hyperlipidaemia treatment and gut microbiology. Liu Zhe, et al. Front Microbiol. 2024;15(NA). PMC11758981, F1
Possible Homo sapiens genes, matched automatically to the figure's text: ANGPTL3, BAS, LPL, ANGPTL8

Caption: Mechanisms of gut microbial regulation of lipids reflects the influence of gut microbiota on hyperlipidemia in various treatment methods. Among them, gut microbiota regulates BAs from several aspects: dissociation, 7-dehydroxylation reaction, oxidation and isomerization, and microbial coupling of bile acids. The gut microbiota increases cholesterol utilization in the blood through pathways such as AMPK/PPAR by affecting the generation of SCFAs, while inhibiting liver cholesterol synthesis. Intestinal microbiota can inhibit LPL and regulate dyslipidemia by regulating fiaf factors and ANGPTL 3, 4, 8. SCFAs, short-chain fatty acids AMPK signaling pathway:adenosine monophosphate-dependent protein kinase-mediated signaling pathway PPAR signaling pathway:peroxisome proliferator-activated receptor-mediated signaling pathway; BAs, bile acids; BSH, bile salt hydrolases; ANGPTL, angiotensin proteins fiaf factor:fasting-induced adipokines; LPL, lipoprotein lipase
